Pathway figure: The Nrf2 signaling pathway in age-related ovarian aging
Paper: Role of the Nrf2 Signaling Pathway in Ovarian Aging: Potential Mechanism and Protective Strategies. Xiaofan Gao, et al. Int J Mol Sci. 2023 Sep;24(17). PMC10488162, F3
Text mining of the figure suggests these Homo sapiens genes: PRDX1, SOD1, CAT, NQO1, MAF, TF, GPX4, SIRT1, CCNB1

Caption: The role of the Nrf2 signaling pathway in age-related ovarian aging. When exposed to oxidative stress, the Nrf2 pathway is active to protect against oxidative stress damage. Nrf2 declines with age in both oocytes and granulosa cells, and cellular antioxidant capacity is reduced, which influences cellular oxidative stress, apoptosis, and ferroptosis, eventually affecting cellular function. Some of the material in the image was sourced from BioRender.com, accessed on 24 July 2023. The red line represents inhibition and the black line represents promotion. peroxiredoxin 1: PRDX1; superoxide dismutase1: SOD1; catalase: CAT; heme oxygenase 1: HO-1; thioredoxin 1: TXN1; NADP (H) quinone dehydrogenase 1: NQO1; glutathione peroxidase 4: GPX4
